MNXR164972: reaction in the MetaNetX namespace

Reaction: a [histone H3]-N6-methyl-L-lysine-4 (MNXM1089747) + formaldehyde (MNXM1364673) + CO2 (MNXM13) + succinate (MNXM25) = a [histone H3]-N6,N6-dimethyl-L-lysine-4 (MNXM1089748) + 2-oxoglutarate (MNXM1368744) + O2 (MNXM735438)
Mass and charge balanced.

The same reaction in each source database:
- MetaCyc RXN-20628: a [histone H3]-N6,N6-dimethyl-L-lysine-4 + 2-oxoglutarate + dioxygen => a [histone H3]-N6-methyl-L-lysine-4 + formaldehyde + succinate + CO2
